MNXR153193: Chlorophyll a synthase (phytyl)

Reaction: diphosphate + Chlorophyll a = Chlorophyllide a + Phytyl diphosphate
Not balanced or not checked.
Compounds:
- diphosphate (MNXM11; chebi:33019), HO7P2, charge -3, SMILES [H]OP(=O)([O-])OP(=O)([O-])[O-]
- Chlorophyll a (MNXM736583; biggM:cholphya)
- Chlorophyllide a (MNXM735405; biggM:chlld)
- Phytyl diphosphate (MNXM741282; biggM:phdp)
EC numbers: 2.5.1.62 (chlorophyll synthase)

The same reaction in each source database:
- BiGG CHLASP (Chlorophyll a synthase (phytyl)): H+ + Chlorophyll a + Diphosphate = Chlorophyllide a + Phytyl diphosphate
- BiGG CHLPAS_h (Chlorophyll A synthase): Chlorophyll a + Diphosphate = Chlorophyllide a + Phytyl diphosphate
- BiGG CHPHYS (Chlorophyll a synthase): Diphosphate + Chlorophyll a = H+ + Chlorophyllide a + Phytyl diphosphate
